Organism: Homo sapiens
Source: OmniPath curated transcription factor targets

Targets, with the resources that list them (1):
- IRF3 (interferon regulatory factor 3): KEGG

Transcription factor: CD86 (CD86 molecule)
